Pathway figure: Glycogen Metabolism
Paper: The Modulation of the Symbiont/Host Interaction between Wolbachia pipientis and Aedes fluviatilis Embryos by Glycogen Metabolism. Mariana da Rocha Fernandes, et al. PLoS One. 2014;9(6):e98966. PMC4057193, F5
Candidate Mus musculus genes, from OCR of the figure and alias matching: Hk, gp, gs, Gs

Caption: Glycogen synthase kinase-3 is not exclusively involved in glycogen synthase (GS) regulation, but also acts as a downstream component of the Wnt signaling pathway and regulates elF2B, an induction factor for protein synthesis. Glycogen phosphorylase (GP) mobilizes glycogen into glucose subunits. Hexokinase is involved in glucose phosphorylation, acting as an important glycolysis enzyme, the major pathway of pyruvate production. Other possible glucose-6-P routes in carbohydrate metabolism were omitted for simplicity.
